Rbm3 (MGI:MGI:1099460)
GO-CAM causal activity model. Organism: Mus musculus.

Annotated activities:
- Rbm3 acts causally upstream of or within translation [direct assay: PMID 15684048]
- Rbm3 acts causally upstream of or within miRNA processing [direct assay: PMID 15684048]
- Rbm3 acts causally upstream of or within response to cold [direct assay: PMID 15684048]
- Rbm3 has ribosomal large subunit binding; input Rpl4 [physical interaction: PMID 15684048]